MNXR188111: GF4GL 5

Reaction: GDP + Coenzyme ferredoxin 420-6 + phosphate = GTP + Coenzyme ferredoxin 420-5 + L-glutamate
Not balanced or not checked.
Compounds:
- GDP (MNXM1103285; chebi:58189), C10H12N5O11P2, charge -3, SMILES NC1=NC2=C(N=CN2[C@@H]2O[C@H](COP(=O)([O-])OP(=O)([O-])[O-])[C@@H](O)[C@H]2O)C(=O)N1
- Coenzyme ferredoxin 420-6 (MNXM5689; biggM:f420_6)
- phosphate (MNXM9; chebi:43474), HO4P, charge -2, SMILES [H]OP(=O)([O-])[O-]
- GTP (MNXM1103553; chebi:37565), C10H12N5O14P3, charge -4, SMILES NC1=NC2=C(N=CN2[C@@H]2O[C@H](COP(=O)([O-])OP(=O)([O-])OP(=O)([O-])[O-])[C@@H](O)[C@H]2O)C(=O)N1
- Coenzyme ferredoxin 420-5 (MNXM5688; biggM:f420_5)
- L-glutamate (MNXM741173; chebi:29985), C5H8NO4, charge -1, SMILES [NH3+][C@@H](CCC(=O)[O-])C(=O)[O-]

The same reaction in each source database:
- BiGG GF4GL_5 (GF4GL 5): GDP C10H12N5O11P2 + H+ + Phosphate + Coenzyme ferredoxin 420-6 = L-Glutamate + GTP C10H12N5O14P3 + Coenzyme ferredoxin 420-5
- ModelSEED rxn10530 (gamma-F420-5:gamma-L-glutamate ligase; GF4GL-5): L-Glutamate + GTP + coenzyme ferredoxin 420-5 = Phosphate + GDP + H+ + coenzyme ferredoxin 420-6
